Reaction: NADH + H+ + Cyclohex-2-enone <-> NAD+ + Cyclohexanone (SABIO-RK)
MetaNetX Reaction: MNXR133369

Pseudomonas putida: With NAD(+) or NADP(+) as acceptor (EC 1.3.1), morB (Q51990). Source: Crystal structure of bacterial morphinone reductase and properties of the C191A mutant enzyme (PMID 12048188).
  NADH + Cyclohex-2-enone => NAD+ + Cyclohexanone; rate law Michaelis-Menten; recombinant; pH 7, 25 °C; concentration(NADH) 0.00015 M, Km(Cyclohex-2-enone) 0.0042 ± 0.0002 M, kcat 0.8 ± 0.01 s^-1, concentration(unknown compound) 2e-05 M, concentration(Cyclohex-2-enone) 0 to 0.04 M
  NADH + Cyclohex-2-enone => Cyclohexanone + NAD+
  Cyclohex-2-enone + NADH => Cyclohexanone + NAD+
  Cyclohex-2-enone + NADH => NAD+ + Cyclohexanone; rate law Michaelis-Menten; recombinant; pH 7, 25 °C; concentration(Cyclohex-2-enone) 0.04 M, kcat 0.88 ± 0.01 s^-1, concentration(unknown compound) 2e-05 M, Km(NADH) 0.0089 ± 0.0002 M, concentration(NADH) 0 to 0.00015 M
Pseudomonas putida: With NAD(+) or NADP(+) as acceptor (EC 1.3.1), morB (Q51990). Source: Reaction of morphinone reductase with 2-cyclohexen-1-one and 1-nitrocyclohexene: proton donation, ligand binding, and the role of residues Histidine 186 and Asparagine 189 (PMID 15632179).
  Cyclohex-2-enone + NADH => NAD+ + Cyclohexanone
  NADH + Cyclohex-2-enone => Cyclohexanone + NAD+